Kinetic measurements of one enzymatic reaction
Cavia porcellus: alkylglycerone-phosphate synthase (EC 2.5.1.26), AGPS (P97275). Source: Ether lipid synthesis: purification and identification of alkyl dihydroxyacetone phosphate synthase from guinea-pig liver (PMID 8399344).
  - forward direction; tissue liver; rate law Michaelis-Menten; pH 7.5, 37 °C; concentration(1-O-Hexadecyl glycerone phosphate) 0 to 0.0003 M, concentration(1-Hexadecanol) 5e-05 M, Vmax 1.333e-07 mol s^-1 g^-1, Km(1-O-Hexadecyl glycerone phosphate) 0.000192 M
  - forward direction; tissue liver; rate law Michaelis-Menten; pH 7.5, 37 °C; Km(1-O-Hexadecyl glycerone phosphate) 0.000115 M, concentration(1-Hexadecanol) 0.0004 M, concentration(1-O-Hexadecyl glycerone phosphate) 0 to 0.0003 M, Vmax 1.167e-07 mol s^-1 g^-1
  - forward direction; tissue liver; rate law Michaelis-Menten; pH 7.5, 37 °C; concentration(1-Hexadecanol) 0 to 0.0004 M, Vmax 1.167e-07 mol s^-1 g^-1, Km(1-Hexadecanol) 0.0001 M, concentration(1-O-Hexadecyl glycerone phosphate) 0.0004 M

Reaction: 1-O-Hexadecyl glycerone phosphate + 1-Hexadecanol <-> 1-Hexadecanol + 1-O-Hexadecyl glycerone phosphate (SABIO-RK)